SoxR - Psychromonadaceae/Aeromonadales
Psychromonadaceae/Aeromonadales, RegPrecise 3

Biological process: Superoxide stress response
Effector: Paraquat
Regulator family: MerR
Regulator type: Transcription factor
Regulation mode: activator (repressor)
Genomes: Moritella sp. PE36 (1 genes); Aeromonas hydrophila subsp. hydrophila ATCC 7966 (1 genes); Aeromonas salmonicida subsp. salmonicida A449 (1 genes)
Most common sites: ACCTCAAGTTAGCTTTAACT, ACCTCAACATAACTTGAGGT

Regulated gene orthologs, most conserved first:
- PF07690 (Permease of the major facilitator superfamily): 1 of 3 genomes (PE36_09311)
